Reaction: 1-alkyl 2-acylglycerol 3-phosphate (MNXM1107283) + H2O (WATER) = 1-O-alkyl-2-acyl-sn-glycerol (MNXM741340) + phosphate (MNXM9)
Mass and charge balanced.
Compounds:
- 1-alkyl 2-acylglycerol 3-phosphate (MNXM1107283; biggM:ak2gp_hs), C4H5O7P*2, charge -2, SMILES [*]OCC(COP(=O)([O-])[O-])OC([*])=O
- H2O (WATER; mnx:WATER), H2O, charge 0, SMILES [H]O[H]
- 1-O-alkyl-2-acyl-sn-glycerol (MNXM741340; chebi:52595), C4H6O4*2, charge 0, SMILES [*]OC[C@H](CO)OC([*])=O
- phosphate (MNXM9; chebi:43474), HO4P, charge -2, SMILES [H]OP(=O)([O-])[O-]

The same reaction in each source database:
- BiGG: Phosphate + 1-alkyl 2-acylglycerol = H2O H2O + 1-alkyl 2-acylglycerol 3-phosphate

Names: Alkyl glycerol phosphate hydrolase

Source identifiers: BiGG AGLPH
MetaNetX MNXR95537
